Ligand: CAY10583
Type: synthetic organic

Targets:
1. BLT2 receptor [Ltb4r2] (agonist, full agonist; pKi 8.5; mouse; PMID 15866883)
2. BLT2 receptor [LTB4R2] (agonist, full agonist; pEC50 7.7; human; PMID 15866883)